Riboflavin biosynthesis in Photobacterium profundum (strain SS9)

Class: Cofactor biosynthesis

Sub-pathway: 2-hydroxy-3-oxobutyl phosphate from D-ribulose 5-phosphate
Step 1 of 1: 3,4-dihydroxy-2-butanone 4-phosphate synthase, gene ribB (PBPRB0898), UniProt Q6LIW0, EC 4.1.99.12
  D-ribulose 5-phosphate = (2S)-2-hydroxy-3-oxobutyl phosphate + formate + H(+) [RHEA:18457]
  Cofactors: Mg(2+), Mn(2+)
  Function: Catalyzes the conversion of D-ribulose 5-phosphate to formate and 3,4-dihydroxy-2-butanone 4-phosphate.
  Evidence for the pathway: by sequence model

Sub-pathway: riboflavin from 2-hydroxy-3-oxobutyl phosphate and 5-amino-6-(D-ribitylamino)uracil
Step 1 of 2: 6,7-dimethyl-8-ribityllumazine synthase, gene ribH (PBPRA0800), UniProt Q6LU12, EC 2.5.1.78
  (2S)-2-hydroxy-3-oxobutyl phosphate + 5-amino-6-(D-ribitylamino)uracil = 6,7-dimethyl-8-(1-D-ribityl)lumazine + phosphate + 2 H2O + H(+) [RHEA:26152]
  Evidence for the pathway: by sequence model
